Identifying the Imperative Role of Metal–Olefin Interactions in Catalytic C–O Reductive Elimination from Nickel(II)
Identifying the Imperative Role of Metal–Olefin Interactions in Catalytic C–O Reductive Elimination from Nickel(II). Trevor D. Lohrey, et al. ACS Catal. ;11(16):10208-10222. PMC8849544, F2

Minimum free energy pathway through C–O bond formation in the Ni(0)/Ni(II) catalytic cycle. Relative free energies are provided in kcal/mol.
